Carbon fixation in photosynthetic organisms /// Glycolysis / Gluconeogenesis /// Purine metabolism /// Pyruvate metabolism in an organism that the file does not name
Subsystem of OptFlux repository model iCM925, a genome-scale metabolic model of an organism that the file does not name. It holds 1 reaction and 3 genes.

reaction | equation | compartment | EC | gene rule | PMID
PYK: Pyruvate kinase | adp + h + pep → atp + pyr | cytoplasm | 2.7.1.40 | Cbei_1412 or Cbei_4851 or Cbei_0485 | -